# Sulfate transporter (gene SLC26A2, UniProt P50443, HMDBP02805, locus 5q31-q34); also called Diastrophic dysplasia protein, Solute carrier family 26 member 2

Organism: Homo sapiens
Type: enzyme
Location: Membrane; Multi-pass membrane protein
General function: Inorganic ion transport and metabolism
Specific function: Sulfate transporter. May play a role in endochondral bone formation.
Domains: STAS (PF01740), Sulfate_transp (PF00916)

## Associated metabolites
Sulfate

## Gene Ontology
Biological process: sulfate transport; ossification
Cellular component: integral to plasma membrane
Component: membrane; intrinsic to membrane; integral to membrane; cell part; membrane part
Function: inorganic anion transmembrane transporter activity; transmembrane transporter activity; substrate-specific transmembrane transporter activity; ion transmembrane transporter activity; anion transmembrane transporter activity; sulfate transmembrane transporter activity; secondary active sulfate transmembrane transporter activity; transporter activity
Molecular function: secondary active sulfate transmembrane transporter activity; sulfate transmembrane transporter activity
Process: sulfate transport; establishment of localization; transport; transmembrane transport; ion transport; anion transport; inorganic anion transport

## References
PMID 14702039, PMID 15489334, PMID 18669648, PMID 17081983, PMID 17974005, PMID 15372022, PMID 7923357, PMID 8528239, PMID 8571951, PMID 10466420, PMID 12966518